Reaction catalysed:
- isochorismate + 2-oxoglutarate + H(+) = 5-enolpyruvoyl-6-hydroxy-2-succinyl-cyclohex-3-ene-1-carboxylate + CO2
Rhea reactions: isochorismate + 2-oxoglutarate + H(+) = 5-enolpyruvoyl-6-hydroxy-2-succinyl-cyclohex-3-ene-1-carboxylate + CO2 (RHEA:25593)
Cofactors recorded on its proteins: Mg(2+) (263), Mn(2+) (263), thiamine diphosphate (263)
Pathways recorded on its proteins:
- Quinol/quinone metabolism; 1,4-dihydroxy-2-naphthoate biosynthesis; 1,4-dihydroxy-2-naphthoate from chorismate (262)
- Quinol/quinone metabolism; menaquinone biosynthesis (231)
- Cofactor biosynthesis; phylloquinone biosynthesis (31)

Swiss-Prot proteins (263 in 263 organisms):
- Acaryochloris marina (strain MBIC 11017): menD (B0C1Y1)
- Actinobacillus pleuropneumoniae serotype 3 (strain JL03): menD (B0BSH8)
- Actinobacillus pleuropneumoniae serotype 5b (strain L20): menD (A3N348)
- Actinobacillus pleuropneumoniae serotype 7 (strain AP76): menD (B3GZ01)
- Actinobacillus succinogenes (strain ATCC 55618 / DSM 22257 / CCUG 43843 / 130Z): menD (A6VMF8)
- Aeromonas hydrophila subsp. hydrophila (strain ATCC 7966 / DSM 30187 / BCRC 13018 / CCUG 14551 / JCM 1027 / KCTC 2358 / NCIMB 9240 / NCTC 8049): menD (A0KFN8)
- Aeromonas salmonicida (strain A449): menD (A4SS26)
- Akkermansia muciniphila (strain ATCC BAA-835 / DSM 22959 / JCM 33894 / BCRC 81048 / CCUG 64013 / CIP 107961 / Muc): menD (B2UPN5)
- Aliivibrio fischeri (strain ATCC 700601 / ES114) (Vibrio fischeri): menD (Q5E480)
- Arabidopsis thaliana (Mouse-ear cress): PHYLLO (Q15KI9)
- Arthrobacter sp. (strain FB24): menD (A0JZP6)
- Bacillus anthracis: menD (Q81K94)
- Bacillus cereus (strain ATCC 10987 / NRS 248): menD (Q72YK6)
- Bacillus cereus (strain ATCC 14579 / DSM 31 / CCUG 7414 / JCM 2152 / NBRC 15305 / NCIMB 9373 / NCTC 2599 / NRRL B-3711): menD (Q816H7)
- Bacillus cereus (strain ZK / E33L): menD (Q632I2)
- Bacillus cytotoxicus (strain DSM 22905 / CIP 110041 / 391-98 / NVH 391-98): menD (A7GU91)
- Bacillus licheniformis (strain ATCC 14580 / DSM 13 / JCM 2505 / CCUG 7422 / NBRC 12200 / NCIMB 9375 / NCTC 10341 / NRRL NRS-1264 / Gibson 46): menD (Q65FT2)
- Bacillus mycoides (strain KBAB4) (Bacillus weihenstephanensis): menD (A9VM77)
- Bacillus pumilus (strain SAFR-032): menD (A8FGK9)
- Bacillus subtilis (strain 168): menD (P23970)
- Bacillus thuringiensis (strain Al Hakam): menD (A0RK76)
- Bacillus thuringiensis subsp. konkukian (strain 97-27): menD (Q6HC26)
- Bacillus velezensis (strain DSM 23117 / BGSC 10A6 / LMG 26770 / FZB42) (Bacillus amyloliquefaciens subsp. plantarum): menD (A7Z812)
- Bacteroides fragilis (strain ATCC 25285 / DSM 2151 / CCUG 4856 / JCM 11019 / LMG 10263 / NCTC 9343 / Onslow / VPI 2553 / EN-2): menD (Q5LFS5)
- Bacteroides fragilis (strain YCH46): menD (Q64WR0)
- Bacteroides thetaiotaomicron (strain ATCC 29148 / DSM 2079 / JCM 5827 / CCUG 10774 / NCTC 10582 / VPI-5482 / E50): menD (Q89YN0)
- Bdellovibrio bacteriovorus (strain ATCC 15356 / DSM 50701 / NCIMB 9529 / HD100): menD (Q6MHQ6)
- Chlorobaculum parvum (strain DSM 263 / NCIMB 8327) (Chlorobium vibrioforme subsp. thiosulfatophilum): menD (B3QL00)
- Chlorobaculum tepidum (strain ATCC 49652 / DSM 12025 / NBRC 103806 / TLS) (Chlorobium tepidum): menD (Q8KBE8)
- Chlorobium chlorochromatii (strain CaD3): menD (Q3APX4)
- Chlorobium limicola (strain DSM 245 / NBRC 103803 / 6330): menD (B3EG68)
- Chlorobium luteolum (strain DSM 273 / BCRC 81028 / 2530) (Pelodictyon luteolum): menD (Q3B612)
- Chlorobium phaeobacteroides (strain BS1): menD (B3EMZ5)
- Chlorobium phaeobacteroides (strain DSM 266 / SMG 266 / 2430): menD (A1BI74)
- Chlorobium phaeovibrioides (strain DSM 265 / 1930) (Prosthecochloris vibrioformis (strain DSM 265)): menD (A4SD60)
- Chloroflexus aurantiacus (strain ATCC 29366 / DSM 635 / J-10-fl): menD (A9WB45)
- Christiangramia forsetii (strain DSM 17595 / CGMCC 1.15422 / KT0803) (Gramella forsetii): menD (A0M345)
- Citrobacter koseri (strain ATCC BAA-895 / CDC 4225-83 / SGSC4696): menD (A8ADW9)
- Clavibacter michiganensis subsp. michiganensis (strain NCPPB 382): menD (A5CUV9)
- Clavibacter sepedonicus (Clavibacter michiganensis subsp. sepedonicus): menD (B0RCZ5)
- Corynebacterium diphtheriae (strain ATCC 700971 / NCTC 13129 / Biotype gravis): menD (Q6NJH8)
- Corynebacterium efficiens (strain DSM 44549 / YS-314 / AJ 12310 / JCM 11189 / NBRC 100395): menD (Q8FSB6)
- Corynebacterium glutamicum (strain R): menD (A4QBE1)
- Corynebacterium jeikeium (strain K411): menD (Q4JT09)
- Crocosphaera subtropica (strain ATCC 51142 / BH68) (Cyanothece sp. (strain ATCC 51142)): menD (B1WZR3)
- Cronobacter sakazakii (strain ATCC BAA-894) (Enterobacter sakazakii): menD (A7MHU4)
- Cutibacterium acnes (strain DSM 16379 / KPA171202) (Propionibacterium acnes): menD (Q6A9B0)
- Cytophaga hutchinsonii (strain ATCC 33406 / DSM 1761 / CIP 103989 / NBRC 15051 / NCIMB 9469 / D465): menD (Q11U88)
- Dechloromonas aromatica (strain RCB): menD (Q47DK0)
- Desulfitobacterium hafniense (strain DSM 10664 / DCB-2): menD (B8FTY8)
- Desulfitobacterium hafniense (strain Y51): menD (Q250I5)
- Desulfotalea psychrophila (strain LSv54 / DSM 12343): menD (Q6ARP3)
- Edwardsiella ictaluri (strain 93-146): menD (C5B7I2)
- Enterobacter sp. (strain 638): menD (A4WCP9)
- Enterococcus faecalis (strain ATCC 700802 / V583): menD (Q838J9)
- Escherichia coli (strain 55989 / EAEC): menD (B7LAT0)
- Escherichia coli (strain ATCC 8739 / DSM 1576 / NBRC 3972 / NCIMB 8545 / WDCM 00012 / Crooks): menD (B1IXS2)
- Escherichia coli (strain K12 / DH10B): menD (B1X8X8)
- Escherichia coli (strain K12 / MC4100 / BW2952): menD (C4ZUA7)
- Escherichia coli (strain K12): menD (P17109)
- Escherichia coli (strain SE11): menD (B6I7K8)
- Escherichia coli (strain SMS-3-5 / SECEC): menD (B1LLL9)
- Escherichia coli (strain UTI89 / UPEC): menD (Q1R9E9)
- Escherichia coli O127:H6 (strain E2348/69 / EPEC): menD (B7UFS7)
- Escherichia coli O139:H28 (strain E24377A / ETEC): menD (A7ZP83)
- Escherichia coli O157:H7: menD (Q8XDX8)
- Escherichia coli O157:H7 (strain EC4115 / EHEC): menD (B5YXQ8)
- Escherichia coli O17:K52:H18 (strain UMN026 / ExPEC): menD (B7N5N0)
- Escherichia coli O1:K1 / APEC: menD (A1ADB6)
- Escherichia coli O45:K1 (strain S88 / ExPEC): menD (B7MG32)
- Escherichia coli O6:H1 (strain CFT073 / ATCC 700928 / UPEC): menD (Q8FFL1)
- Escherichia coli O6:K15:H31 (strain 536 / UPEC): menD (Q0TFH7)
- Escherichia coli O7:K1 (strain IAI39 / ExPEC): menD (B7NNU4)
- Escherichia coli O8 (strain IAI1): menD (B7M5U7)
- Escherichia coli O81 (strain ED1a): menD (B7MXE7)
- Escherichia coli O9:H4 (strain HS): menD (A8A2D2)
- Escherichia fergusonii (strain ATCC 35469 / DSM 13698 / CCUG 18766 / IAM 14443 / JCM 21226 / LMG 7866 / NBRC 102419 / NCTC 12128 / CDC 0568-73): menD (B7LM66)
- Flavobacterium johnsoniae (strain ATCC 17061 / DSM 2064 / JCM 8514 / BCRC 14874 / CCUG 350202 / NBRC 14942 / NCIMB 11054 / UW101) (Cytophaga johnsonae): menD (A5FG67)
- Flavobacterium psychrophilum (strain ATCC 49511 / DSM 21280 / CIP 103535 / JIP02/86): menD (A6H070)
- Geobacillus kaustophilus (strain HTA426): menD (Q5KVX6)
- Geobacillus thermodenitrificans (strain NG80-2): menD (A4IS14)
- Gloeothece citriformis (strain PCC 7424) (Cyanothece sp. (strain PCC 7424)): menD (B7K8M6)
- Haemophilus ducreyi (strain 35000HP / ATCC 700724): menD (Q7VKM9)
- Haemophilus influenzae (strain 86-028NP): menD (Q4QNQ7)
- Haemophilus influenzae (strain ATCC 51907 / DSM 11121 / KW20 / Rd): menD (P44612)
- Haemophilus influenzae (strain PittEE): menD (A5UAK7)
- Haemophilus influenzae (strain PittGG): menD (A5UGA0)
- Haloarcula marismortui (strain ATCC 43049 / DSM 3752 / JCM 8966 / VKM B-1809) (Halobacterium marismortui): menD (Q5V3T2)
- Halobacterium salinarum (strain ATCC 29341 / DSM 671 / R1): menD (B0R4U1)
- Halobacterium salinarum (strain ATCC 700922 / JCM 11081 / NRC-1) (Halobacterium halobium): menD (Q9HQN3)
- Haloquadratum walsbyi (strain DSM 16790 / HBSQ001): menD (Q18J11)
- Halorhodospira halophila (strain DSM 244 / SL1) (Ectothiorhodospira halophila (strain DSM 244 / SL1)): menD (A1WW41)
- Halorubrum lacusprofundi (strain ATCC 49239 / DSM 5036 / JCM 8891 / ACAM 34): menD (B9LNE4)
- Histophilus somni (strain 129Pt) (Haemophilus somnus): menD (Q0I316)
- Histophilus somni (strain 2336) (Haemophilus somnus): menD (B0UT51)
- Kineococcus radiotolerans (strain ATCC BAA-149 / DSM 14245 / SRS30216): menD (A6W5P6)
- Klebsiella pneumoniae subsp. pneumoniae (strain ATCC 700721 / MGH 78578): menD (A6TBV8)
- Klebsiella variicola (strain 342) (Klebsiella pneumoniae): menD (B5XNX0)
- Lactococcus lactis subsp. cremoris (strain MG1363): menD (A2RM73)
- Lactococcus lactis subsp. cremoris (strain SK11): menD (Q030P1)
- Lactococcus lactis subsp. lactis (strain IL1403) (Streptococcus lactis): menD (Q9CHK0)
- Leifsonia xyli subsp. xyli (strain CTCB07): menD (Q6AHC2)
- Leuconostoc citreum (strain KM20): menD (B1MZ27)
- Leuconostoc mesenteroides subsp. mesenteroides (strain ATCC 8293 / DSM 20343 / BCRC 11652 / CCM 1803 / JCM 6124 / NCDO 523 / NBRC 100496 / NCIMB 8023 / NCTC 12954 / NRRL B-1118 / 37Y): menD (Q03Y61)
- Listeria innocua serovar 6a (strain ATCC BAA-680 / CLIP 11262): menD (Q92AY5)
- Listeria monocytogenes serotype 4b (strain F2365): menD (Q71YZ2)
- Listeria monocytogenes serovar 1/2a (strain ATCC BAA-679 / EGD-e): menD (Q8Y6K9)
- Listeria welshimeri serovar 6b (strain ATCC 35897 / DSM 20650 / CCUG 15529 / CIP 8149 / NCTC 11857 / SLCC 5334 / V8): menD (A0AJC9)
- Lysinibacillus sphaericus (strain C3-41): menD (B1HY21)
- Mannheimia succiniciproducens (strain KCTC 0769BP / MBEL55E): menD (Q65RK9)
- Microcystis aeruginosa (strain NIES-843 / IAM M-2473): menD (B0JII8)
- Mycobacterium avium (strain 104): menD (A0QLC9)
- Mycobacterium bovis (strain ATCC BAA-935 / AF2122/97): menD (Q7U1S4)
- Mycobacterium bovis (strain BCG / Pasteur 1173P2): menD (A1KG32)
- Mycobacterium bovis (strain BCG / Tokyo 172 / ATCC 35737 / TMC 1019): menD (C1AKN5)
- Mycobacterium leprae (strain Br4923): menD (B8ZSY2)
- Mycobacterium leprae (strain TN): menD (Q9CBB0)
- Mycobacterium marinum (strain ATCC BAA-535 / M): menD (B2HRP6)
- Mycobacterium sp. (strain JLS): menD (A3PUH9)
- Mycobacterium sp. (strain KMS): menD (A1UAX3)
- Mycobacterium sp. (strain MCS): menD (Q1BE13)
- Mycobacterium tuberculosis (strain ATCC 25177 / H37Ra): menD (A5TZT5)
- Mycobacterium tuberculosis (strain ATCC 25618 / H37Rv): menD (P9WK11)
- Mycobacterium tuberculosis (strain CDC 1551 / Oshkosh): menD (P9WK10)
- Mycobacterium tuberculosis (strain F11): menD (A1QNY1)
- Mycobacterium ulcerans (strain Agy99): menD (A0PLU9)
- Mycobacteroides abscessus (strain ATCC 19977 / DSM 44196 / CCUG 20993 / CIP 104536 / JCM 13569 / NCTC 13031 / TMC 1543 / L948) (Mycobacterium abscessus): menD (B1MHC6)
- Mycolicibacterium gilvum (strain PYR-GCK) (Mycobacterium gilvum (strain PYR-GCK)): menD (A4T174)
- Mycolicibacterium paratuberculosis (strain ATCC BAA-968 / K-10) (Mycobacterium paratuberculosis): menD (Q73SM1)
- Mycolicibacterium smegmatis (strain ATCC 700084 / mc(2)155) (Mycobacterium smegmatis): menD (A0QRG5)
- Mycolicibacterium vanbaalenii (strain DSM 7251 / JCM 13017 / BCRC 16820 / KCTC 9966 / NRRL B-24157 / PYR-1) (Mycobacterium vanbaalenii): menD (A1T3R3)
- Myxococcus xanthus (strain DK1622): menD (Q1D6K1)
- Natronomonas pharaonis (strain ATCC 35678 / DSM 2160 / CIP 103997 / JCM 8858 / NBRC 14720 / NCIMB 2260 / Gabara) (Halobacterium pharaonis): menD (Q3IQZ0)
- Nocardia farcinica (strain IFM 10152): menD (Q5YPA6)
- Nocardioides sp. (strain ATCC BAA-499 / JS614): menD (A1SE17)
- Nostoc sp. (strain PCC 7120 / SAG 25.82 / UTEX 2576): menD (Q8YZZ2)
- Oceanobacillus iheyensis (strain DSM 14371 / CIP 107618 / JCM 11309 / KCTC 3954 / HTE831): menD (Q8CZD8)
- Paenarthrobacter aurescens (strain TC1): menD (A1R996)
- Parabacteroides distasonis (strain ATCC 8503 / DSM 20701 / CIP 104284 / JCM 5825 / NCTC 11152): menD (A6LB35)
- Parasynechococcus marenigrum (strain WH8102): menD (Q7U7I5)
- Pasteurella multocida (strain Pm70): menD (Q9CPI4)
- Pectobacterium atrosepticum (strain SCRI 1043 / ATCC BAA-672) (Erwinia carotovora subsp. atroseptica): menD (Q6D7W4)
- Pectobacterium carotovorum subsp. carotovorum (strain PC1): menD (C6DBP2)
- Pelodictyon phaeoclathratiforme (strain DSM 5477 / BU-1): menD (B4SET5)
- Phocaeicola vulgatus (strain ATCC 8482 / DSM 1447 / JCM 5826 / CCUG 4940 / NBRC 14291 / NCTC 11154) (Bacteroides vulgatus): menD (A6L313)
- Photobacterium profundum (strain SS9): menD (Q6LNX3)
- Photorhabdus laumondii subsp. laumondii (strain DSM 15139 / CIP 105565 / TT01) (Photorhabdus luminescens subsp. laumondii): menD (Q7N2K3)
- Porphyromonas gingivalis (strain ATCC BAA-308 / W83): menD (Q7MUI9)
- Prochlorococcus marinus (strain AS9601): menD (A2BQ88)
- Prochlorococcus marinus (strain MIT 9215): menD (A8G3X3)
- Prochlorococcus marinus (strain MIT 9301): menD (A3PBY1)
- Prochlorococcus marinus (strain MIT 9303): menD (A2CAW2)
- Prochlorococcus marinus (strain MIT 9312): menD (Q31BS7)
- Prochlorococcus marinus (strain MIT 9313): menD (Q7V8E7)
- Prochlorococcus marinus (strain MIT 9515): menD (A2BVS0)
- Prochlorococcus marinus (strain NATL1A): menD (A2C165)
- Prochlorococcus marinus (strain NATL2A): menD (Q46LU3)
- Prochlorococcus marinus (strain SARG / CCMP1375 / SS120): menD (Q7VBN8)
- Prochlorococcus marinus subsp. pastoris (strain CCMP1986 / NIES-2087 / MED4): menD (Q7V277)
- Prosthecochloris aestuarii (strain DSM 271 / SK 413): menD (B4S4J4)
- Proteus mirabilis (strain HI4320): menD (B4EZ42)
- Protochlamydia amoebophila (strain UWE25): menD (Q6MCA7)
- Psychromonas ingrahamii (strain DSM 17664 / CCUG 51855 / 37): menD (A1SRV2)
- Renibacterium salmoninarum (strain ATCC 33209 / DSM 20767 / JCM 11484 / NBRC 15589 / NCIMB 2235): menD (A9WRT6)
- Rhodococcus erythropolis (strain PR4 / NBRC 100887): menD (C0ZV17)
- Rhodococcus jostii (strain RHA1): menD (Q0SF82)
- Rhodococcus opacus (strain B4): menD (C1AYZ0)
- Rippkaea orientalis (strain PCC 8801 / RF-1) (Cyanothece sp. (strain PCC 8801)): menD (B7K0T5)
- Roseiflexus castenholzii (strain DSM 13941 / HLO8): menD (A7NRP8)
- Roseiflexus sp. (strain RS-1): menD (A5UPB5)
- Rubrobacter xylanophilus (strain DSM 9941 / JCM 11954 / NBRC 16129 / PRD-1): menD (Q1AS21)
- Saccharopolyspora erythraea (strain ATCC 11635 / DSM 40517 / JCM 4748 / NBRC 13426 / NCIMB 8594 / NRRL 2338): menD (A4FPV1)
- Salinibacter ruber (strain DSM 13855 / M31): menD (Q2S2V6)
- Salmonella agona (strain SL483): menD (B5EZI8)
- Salmonella arizonae (strain ATCC BAA-731 / CDC346-86 / RSK2980): menD (A9MJB6)
- Salmonella choleraesuis (strain SC-B67): menD (Q57M47)
- Salmonella dublin (strain CT_02021853): menD (B5FPE8)
- Salmonella enteritidis PT4 (strain P125109): menD (B5R2Z0)
- Salmonella gallinarum (strain 287/91 / NCTC 13346): menD (B5RCD4)
- Salmonella heidelberg (strain SL476): menD (B4TBH6)
- Salmonella newport (strain SL254): menD (B4SYY1)
- Salmonella paratyphi A (strain AKU_12601): menD (B5BCN6)
- Salmonella paratyphi A (strain ATCC 9150 / SARB42): menD (Q5PN76)
- Salmonella paratyphi B (strain ATCC BAA-1250 / SPB7): menD (A9N5A2)
- Salmonella paratyphi C (strain RKS4594): menD (C0Q059)
- Salmonella schwarzengrund (strain CVM19633): menD (B4TPJ2)
- Salmonella typhi: menD (Q8Z533)
- Salmonella typhimurium (strain LT2 / SGSC1412 / ATCC 700720): menD (Q8ZNE8)
- Serratia proteamaculans (strain 568): menD (A8GGZ1)
- Shewanella amazonensis (strain ATCC BAA-1098 / SB2B): menD (A1SBA6)
- Shewanella baltica (strain OS155 / ATCC BAA-1091): menD (A3CYZ9)
- Shewanella baltica (strain OS185): menD (A6WTY4)
- Shewanella baltica (strain OS195): menD (A9KU65)
- Shewanella frigidimarina (strain NCIMB 400): menD (Q089C0)
- Shewanella halifaxensis (strain HAW-EB4): menD (B0TNX0)
- Shewanella loihica (strain ATCC BAA-1088 / PV-4): menD (A3QJ17)
- Shewanella oneidensis (strain ATCC 700550 / JCM 31522 / CIP 106686 / LMG 19005 / NCIMB 14063 / MR-1): menD (Q8E8T4)
- Shewanella pealeana (strain ATCC 700345 / ANG-SQ1): menD (A8H9P4)
- Shewanella putrefaciens (strain CN-32 / ATCC BAA-453): menD (A4Y259)
- Shewanella sediminis (strain HAW-EB3): menD (A8FPR6)
- Shewanella sp. (strain ANA-3): menD (A0L2B4)
- Shewanella sp. (strain MR-4): menD (Q0HDN7)
- Shewanella sp. (strain MR-7): menD (Q0HPY8)
- Shewanella sp. (strain W3-18-1): menD (A1RPV7)
- Shewanella woodyi (strain ATCC 51908 / MS32): menD (B1KM97)
- Shigella boydii serotype 18 (strain CDC 3083-94 / BS512): menD (B2TW50)
- Shigella boydii serotype 4 (strain Sb227): menD (Q31YJ3)
- Shigella dysenteriae serotype 1 (strain Sd197): menD (Q32DS4)
- Shigella flexneri: menD (Q821B0)
- Shigella flexneri serotype 5b (strain 8401): menD (Q0T2L9)
- Shigella sonnei (strain Ss046): menD (Q3YZU2)
- Sorangium cellulosum (strain So ce56) (Polyangium cellulosum (strain So ce56)): menD (A9GFL5)
- Staphylococcus aureus (strain COL): menD (Q5HH40)
- Staphylococcus aureus (strain JH1): menD (A6U0L1)
- Staphylococcus aureus (strain JH9): menD (A5IRS9)
- Staphylococcus aureus (strain MRSA252): menD (Q6GI39)
- Staphylococcus aureus (strain MSSA476): menD (Q6GAG9)
- Staphylococcus aureus (strain MW2): menD (Q8NXA2)
- Staphylococcus aureus (strain Mu3 / ATCC 700698): menD (A7X0S7)
- Staphylococcus aureus (strain Mu50 / ATCC 700699): menD (Q99V50)
- Staphylococcus aureus (strain N315): menD (Q7A6B1)
- Staphylococcus aureus (strain NCTC 8325 / PS 47): menD (Q2FZL7)
- Staphylococcus aureus (strain Newman): menD (A6QFQ3)
- Staphylococcus aureus (strain USA300 / TCH1516): menD (A8Z0D7)
- Staphylococcus aureus (strain USA300): menD (Q2FI34)
- Staphylococcus aureus (strain bovine RF122 / ET3-1): menD (Q2YX30)
- Staphylococcus epidermidis (strain ATCC 12228 / FDA PCI 1200): menD (Q8CPQ5)
- Staphylococcus epidermidis (strain ATCC 35984 / DSM 28319 / BCRC 17069 / CCUG 31568 / BM 3577 / RP62A): menD (Q5HQC5)
- Staphylococcus haemolyticus (strain JCSC1435): menD (Q4L547)
- Staphylococcus saprophyticus subsp. saprophyticus (strain ATCC 15305 / DSM 20229 / NCIMB 8711 / NCTC 7292 / S-41): menD (Q49WG6)
- Synechococcus elongatus (strain ATCC 33912 / PCC 7942 / FACHB-805) (Anacystis nidulans R2): menD (Q31NA4)
- Synechococcus sp. (strain ATCC 27144 / PCC 6301 / SAUG 1402/1) (Anacystis nidulans): menD (Q5N5V7)
- Synechococcus sp. (strain CC9311): menD (Q0I9Z1)
- Synechococcus sp. (strain CC9605): menD (Q3AKK3)
- Synechococcus sp. (strain CC9902): menD (Q3AVF6)
- Synechococcus sp. (strain JA-2-3B'a(2-13)) (Cyanobacteria bacterium Yellowstone B-Prime): menD (Q2JK10)
- Synechococcus sp. (strain JA-3-3Ab) (Cyanobacteria bacterium Yellowstone A-Prime): menD (Q2JY06)
- Synechococcus sp. (strain RCC307): menD (A5GT34)
- Synechococcus sp. (strain WH7803): menD (A5GKI2)
- Synechocystis sp. (strain ATCC 27184 / PCC 6803 / Kazusa): menD (Q55725)
- Syntrophus aciditrophicus (strain SB): menD (Q2LXE3)
- Thermobifida fusca (strain YX): menD (Q47Q20)
- Thermosynechococcus vestitus (strain NIES-2133 / IAM M-273 / BP-1): menD (Q8DMI6)
- Trichodesmium erythraeum (strain IMS101): menD (Q10XD8)
- Trichormus variabilis (strain ATCC 29413 / PCC 7937) (Anabaena variabilis): menD (Q3M3Y3)
- Vibrio atlanticus (strain LGP32) (Vibrio splendidus (strain Mel32)): menD (B7VHY7)
- Vibrio campbellii (strain ATCC BAA-1116): menD (A7MZS0)
- Vibrio cholerae serotype O1 (strain ATCC 39315 / El Tor Inaba N16961): menD (Q9KQM3)
- Vibrio cholerae serotype O1 (strain ATCC 39541 / Classical Ogawa 395 / O395): menD (A5F6T1)
- Vibrio cholerae serotype O1 (strain M66-2): menD (C3LNS6)
- Vibrio parahaemolyticus serotype O3:K6 (strain RIMD 2210633): menD (Q87R69)
- Vibrio vulnificus (strain CMCP6): menD (Q8D820)
- Vibrio vulnificus (strain YJ016): menD (Q7MMF6)
- Yersinia enterocolitica serotype O:8 / biotype 1B (strain NCTC 13174 / 8081): menD (A1JKT8)
- Yersinia pestis: menD (Q7CJ76)
- Yersinia pestis (strain Pestoides F): menD (A4TM08)
- Yersinia pestis bv. Antiqua (strain Angola): menD (A9R6J0)
- Yersinia pestis bv. Antiqua (strain Antiqua): menD (Q1C6D7)
- Yersinia pestis bv. Antiqua (strain Nepal516): menD (Q1CHS9)
- Yersinia pseudotuberculosis serotype I (strain IP32953): menD (Q669C7)
- Yersinia pseudotuberculosis serotype IB (strain PB1/+): menD (B2K7Z3)
- Yersinia pseudotuberculosis serotype O:1b (strain IP 31758): menD (A7FGT2)
- Yersinia pseudotuberculosis serotype O:3 (strain YPIII): menD (B1JH88)

This is EC 2.2.1.9, 2-succinyl-5-enolpyruvyl-6-hydroxy-3-cyclohexene-1-carboxylic-acid synthase.
Other names: SEPHCHC synthase
Class: Transferases (EC 2.-.-.-) > Transferring aldehyde or ketonic groups (EC 2.2.-.-) > Transketolases and transaldolases (EC 2.2.1.-)
Comments:
- Involved in the biosynthesis of vitamin K2 (menaquinone).
- In most anaerobes and all Gram-positive aerobes, menaquinone is the sole electron transporter in the respiratory chain and is essential for their survival.
- It had previously been thought that the products of the reaction were (1R,6R)-6-hydroxy-2-succinylcyclohexa-2,4-diene-1-carboxylate (SHCHC), pyruvate and CO2 but it is now known that two separate enzymes are involved: this enzyme and EC 4.2.99.20.
- Under basic conditions, the product can spontaneously lose pyruvate to form SHCHC.
- Formerly EC 2.5.1.64 and EC 2.5.1.n1.
